Automatic matches of the figure's words to Homo sapiens gene names (unchecked): C3, CD55, CD46, CD59, RIPK3, MLKL, BID

Caption: Schematic presentation of the cytotoxic pathways, induced in cancer cells by the complement C5b-9, the counteractive cellular resistance mechanisms, and postulated approaches to overcome this cancer evasion. Following the binding of antibodies to cancer cells, the complement system is activated and deposits C4b and C3b molecules that serve as initiators of C3/C5 convertase activation. The C5 convertases initiate the activation of the terminal complement pathway and the formation of the C5b-9 complexes (). Upon insertion of the C5b-9 complexes into the plasma membrane of cancer cells, they induce calcium ion influx and activate pro- and anti-lytic signals. This scheme depicts the proteins proposed to be involved in the ensuing cancer cell death (encircled) and the proteins protecting the cancer cells from the lytic processes. Extracellular (gray boxes) and intracellular (purple boxes) protective proteins are indicated. Several reagents (white boxes) that will block the protective proteins are indicated and proposed for adjuvant therapy to therapeutic antibodies. Ab, antibody; Bcl-2, B-cell lymphoma/leukemia-2; BH3, Bcl-2 homolog domain-3; Bid, BH3 interacting domain death agonist; CK2, casein kinase 2; ERK, extracellular signal-regulated kinase; HSP90, heat shock protein 90; HSP70, heat shock protein 70; JNK, c-jun N-terminal kinase; MAC, complement membrane attack complex; MLKL, mixed lineage kinase domain-like protein; MMP, matrix metalloproteinase; PKC, protein kinase C; RIPK1, receptor-interacting protein kinase 1; RIPK3, receptor-interacting protein kinase 3; serine-, serine protease; siRNA, small interfering RNA.
Paper: Complement C5b-9 and Cancer: Mechanisms of Cell Damage, Cancer Counteractions, and Approaches for Intervention. Zvi Fishelson, et al. Front Immunol. 2019;10:752. PMC6467965, F2
Pathway figure: Schematic presentation of the cytotoxic pathways, induced in cancer cells by the complement C5b-9, the counteractive cellular resistance mechanisms, and postulated approaches to overcome this cancer evasion
